# Nucleosome, variant HTA2-HTB1
Organism: Saccharomyces cerevisiae S288C
Complex Portal accession: CPX-1611
Assembly: Heterooctamer

Nucleosomes wrap and compact DNA into chromatin, limiting DNA accessibility to the cellular machineries which require DNA as a template. Histones thereby play a central role in transcription regulation, DNA repair, DNA replication and chromosomal stability.

Properties: 1.65 tight superhelical turns of 147 base pairs of DNA are wrapped around a histone octamer to form the nucleosome core. The H3-H4 heterodimers pair to form a tetramer through interactions of a four-helix bundle (alpha2 and alpha3 of H3 from each dimer). The association of this (H3-H4)2 tetramer with DNA is the first step in nucleosome assembly. Each H2A-H2B heterodimer binds to the (H3-H4)2 tetramer via another, homologous, four-helix bundle (alpha2 and alpha3 from both H2B and H4), joining the H2B and H4 histone folds.

Gene Ontology: nucleosome (GO:0000786); nucleus (GO:0005634); chromatin organization (GO:0006325)

Components:
double-stranded DNA (CHEBI:4705), 1 copy
HTB1 (Histone H2B.1, UniProt P02293), 2 copies
HHF1 (Histone H4, UniProt P02309), 2 copies
HTA2 (Histone H2A.2, UniProt P04912), 2 copies
HHT1 (Histone H3, UniProt P61830), 2 copies

Evidence: biological system reconstruction evidence based on paralogy evidence used in manual assertion (ECO:0005546)